EC 2.5.1.160: plant cystathionine gamma-synthase

Class: Transferases (EC 2.-.-.-) > Transferring alkyl or aryl groups, other than methyl groups (EC 2.5.-.-) > Transferring alkyl or aryl groups, other than methyl groups (EC 2.5.1.-)
Reaction catalysed:
- O-phospho-L-homoserine + L-cysteine = L,L-cystathionine + phosphate
Rhea reactions: O-phospho-L-homoserine + L-cysteine = L,L-cystathionine + phosphate (RHEA:80891)
Comments:
- A pyridoxal 5'-phosphate-dependent enzyme, found in plants, that participates in the plant L-methionine biosynthetic pathway.
- It differs from its bacterial counterpart, EC 2.5.1.48 in being specific for O-phospho-L-homoserine (the bacterial enzyme is specific for O-succinyl-L-homoserine).
Cofactors recorded on its proteins: pyridoxal 5'-phosphate (3)
Pathways recorded on its proteins:
- Amino-acid biosynthesis; L-methionine biosynthesis via de novo pathway; L-cystathionine from O-succinyl-L-homoserine (3)

Swiss-Prot proteins (3 in 2 organisms):
- Arabidopsis thaliana (Mouse-ear cress): CGS1 (P55217), CGS2 (Q9C876)
- Nicotiana tabacum (Common tobacco): CGS1 (Q9ZPL5)
